E2 (made or released through Hsd17b1)
Organism: Mus musculus

Receptors in cell-cell communication lists:
Esr1 (Estrogen receptor): listed by CellChatDB v2; Estradiol signalling; non-protein signaling
Esr2 (Estrogen receptor beta): listed by CellChatDB v2; Estradiol signalling; non-protein signaling
Gper1 (G protein-coupled estrogen receptor 1): listed by CellChatDB v2; Estradiol signalling; non-protein signaling
Nr1i2 (Nuclear receptor subfamily 1 group I member 2): listed by CellChatDB v2; Estradiol signalling; non-protein signaling